IKZF3: pathway-derived functional interactions
Reactome functional interaction network. Organism: Homo sapiens.

IKZF3 is acted on by [activation] GAB2, GRB2, IL2, IL2RA, IL2RB, IL2RG, JAK1, JAK3, LCK, SHC1, SOCS3, SOS1.
IKZF3 is acted on by [expression control] BATF, BCL11A, CEBPB, CTCF, EBF1, EP300, FOS, IRF4, JUN, JUND, MAX, MEF2A, MEF2C, NFKB1, PAX5, PRDM1, RAD21, REST, SP1, STAT3, TCF12, USF1.
IKZF3 is functionally linked, without direction, to [activation, inhibition] RASA1.
IKZF3 is functionally linked, without direction, to [same complex] HRAS, KRAS, NRAS.
IKZF3 is functionally linked, without direction, to [same reaction] MAPK3.
IKZF3 is inhibited by (-) [inhibition] DOK2.